# PtxS - Enterobacteriales

Organism: Enterobacteriales
Source: RegPrecise 3
Regulator type: Transcription factor
Regulation mode: repressor
Genomes: Klebsiella pneumoniae subsp. pneumoniae MGH 78578 (4 genes); Citrobacter koseri ATCC BAA-895 (4 genes); Serratia proteamaculans 568 (4 genes); Enterobacter sp. 638 (4 genes); Erwinia amylovora ATCC 49946 (4 genes)
Most common sites: CTTTGGAACCGGTTCCATCT, TTATGGAACCGATACCATCT, GTCTGGAACCGGTACCATTT, TTTTGGAACCGGTTCCATCT

Regulated gene orthologs, most conserved first:
- kguE (Epimerase KguE): 5 of 5 genomes (KPN_03912, CKO_05006, Spro_0060, Ent638_0170, EAM_3438)
- kguK (2-ketogluconate kinase (EC 2.7.1.13)): 5 of 5 genomes (KPN_03913, CKO_05007, Spro_0059, Ent638_0169, EAM_3439)
- kguT (2-ketogluconate transporter): 5 of 5 genomes (KPN_03914, CKO_05008, Spro_0058, Ent638_0168, EAM_3440)
- kguD (2-ketogluconate 6-phosphate reductase (EC 1.1.1.43)): 5 of 5 genomes (KPN_03915, CKO_05009, Spro_0057, Ent638_0167, EAM_3441)

Biological process: 2-ketogluconate utilization
Effector: 2-keto-D-gluconate
Regulator family: LacI
